An enzyme class
Reactions measured:
- H2O + Urea <-> CO2 + 2 NH3

EC 3.5.1.5, urease (SABIO-RK enzyme)
Other names: urea amidohydrolase
Class: Hydrolases > Acting on carbon-nitrogen bonds, other than peptide bonds > In linear amides